EC 4.2.1.143: versicolorin B synthase

Other names: versiconal cyclase
Class: Lyases (EC 4.-.-.-) > Carbon-oxygen lyases (EC 4.2.-.-) > Hydro-lyases (EC 4.2.1.-)
Reaction catalysed:
- (2S-3S)-versiconal hemiacetal = versicolorin B + H2O
Rhea reactions: (2S-3S)-versiconal hemiacetal = versicolorin B + H2O (RHEA:33859)
Comments:
- Isolated from the aflatoxin-producing mold Aspergillus parasiticus.
- Involved in aflatoxin biosynthesis.
Cofactors recorded on its proteins: FAD (4)
Pathways recorded on its proteins:
- Mycotoxin biosynthesis (2)
- Mycotoxin biosynthesis; aflatoxin biosynthesis (1)
- Mycotoxin biosynthesis; sterigmatocystin biosynthesis (1)

Swiss-Prot proteins (4 in 4 organisms):
- Aspergillus nidulans (strain FGSC A4 / ATCC 38163 / CBS 112.46 / NRRL 194 / M139) (Emericella nidulans): stcN (C8VDT4)
- Aspergillus parasiticus (strain ATCC 56775 / NRRL 5862 / SRRC 143 / SU-1): aflK (Q12062)
- Dothistroma septosporum (Red band needle blight fungus) (Mycosphaerella pini): vbsA (A4UHS8)
- Dothistroma septosporum (strain NZE10 / CBS 128990) (Red band needle blight fungus) (Mycosphaerella pini): vbsA (M2Y151)
